Regulated entity: ALX4
Type: protein
Organism: Homo sapiens
Identifier: Q9H161
Protein name: Homeobox protein aristaless-like 4

Curated causal relations that act on it:
1. LEF1 (Lymphoid enhancer-binding factor 1) increases the expression of ALX4 by binding.
  Evidence (PMID 11696550; Mus musculus, mesenchymal stromal cell): Alx4 Stably Interacts with LEF-1. LEF-1 enhances Alx4 binding to DNA, suggesting that both interaction with LEF-1 and DNA binding are required to mediate its effects on the N-CAM promoter.